COPS7A: innate immunity interactions
Curated in InnateDB. Organism: Homo sapiens.

GRK5 physically associates with COPS7A (physical association). pull down, epithelial cell, breast adenocarcinoma cell line, PMID 22952844
NEDD8 physically associates with COPS7A (physical association). anti tag coimmunoprecipitation, epithelial cell, embryonic kidney cell line, PMID 21145461
PTGS2 physically associates with COPS7A (physical association). coimmunoprecipitation, epithelial cell, colorectal adenocarcinoma cell line, PMID 17429597